ZNF639 (zinc finger protein 639)
Signalling relations curated in SPIKE. Organism: Homo sapiens.

- Interacts with: APTX (IP) [PMID 16713569]